Organism: Pseudomonas putida (strain ATCC 700007 / DSM 6899 / JCM 31910 / BCRC 17059 / LMG 24140 / F1)

Sub-pathway: D-ribose 5-phosphate from beta-D-ribopyranose
Step 1 of 2: D-ribose pyranase, gene rbsD (Pput_3231), UniProt A5W5E7, EC 5.4.99.62
  beta-D-ribopyranose = beta-D-ribofuranose [RHEA:25432]
  Location: Cytoplasm
  Function: Catalyzes the interconversion of beta-pyran and beta-furan forms of D-ribose.
  Evidence for the pathway: by sequence model

Pathway: D-ribose degradation (carbohydrate metabolism) in Pseudomonas putida (strain ATCC 700007 / DSM 6899 / JCM 31910 / BCRC 17059 / LMG 24140 / F1).
